# ARNT (aryl hydrocarbon receptor nuclear translocator)

Organism: Homo sapiens
Source: CollecTRI
Content: signed transcription factor to target gene interactions collected from curated and text-mined resources

Activated targets (16):
- ABCA1 (ATP binding cassette subfamily A member 1): ExTRI, NTNU curated; PMID 19828131
- ABCB1 (ATP binding cassette subfamily B member 1): ExTRI, GEREDB; PMID 11096091
- AHRR (aryl hydrocarbon receptor repressor): GEREDB; PMID 15664428, 19251700
- ALOX12 (arachidonate 12-lipoxygenase, 12S type): GEREDB; PMID 20508969
- BNIP3 (BCL2 interacting protein 3): GEREDB; PMID 16972789
- CDKN1A (cyclin dependent kinase inhibitor 1A): ExTRI, NTNU curated; PMID 20508969
- CYP1A1 (cytochrome P450 family 1 subfamily A member 1): ExTRI, SIGNOR, TRRUST; PMID 12369894, 12376470, 15832810, 16111650, 17012224, 17023418, 19255421, 19287966, 19376845, 22387692, 8631128, 8647831 and 2 more
- CYP1B1 (cytochrome P450 family 1 subfamily B member 1): DoRothEA-A, ExTRI, GEREDB, HTRI, SIGNOR, TRRUST; PMID 10051545, 12376470, 12801909, 16115918, 19255421, 19287966, 19376845, 21742528, 24299737
- EPO (erythropoietin): DoRothEA-A, ExTRI, TRRUST; PMID 10207038, 11782478, 20631191, 8089148, 8408001, 8663540
- HIF1A (hypoxia inducible factor 1 subunit alpha): ExTRI, TRRUST; PMID 14764593, 16954428
- LEP (leptin): ExTRI, GEREDB; PMID 12215445
- PTGS2 (prostaglandin-endoperoxide synthase 2): GEREDB; PMID 19203995
- SERPINE1 (serpin family E member 1): ExTRI, NTNU curated; PMID 12111005
- SP1 (Sp1 transcription factor): GEREDB; PMID 20508969
- TFRC (transferrin receptor): GEREDB; PMID 10446188
- VEGFA (vascular endothelial growth factor A): DoRothEA-A, ExTRI, NTNU curated, TRRUST; PMID 10702253, 15930297, 16774940, 17413038, 18372249, 19020709, 21814878, 22076197, 22306343, 23086815, 7641334, 8756616

Repressed targets (7):
- LGALS1 (galectin 1): GEREDB; PMID 20525878
- FOS (Fos proto-oncogene, AP-1 transcription factor subunit): SIGNOR, TRRUST; PMID 21544813
- TH (tyrosine hydroxylase): ExTRI, SIGNOR; PMID 17457889
- HMOX1 (heme oxygenase 1): GEREDB; PMID 20819234
- CCNE1 (cyclin E1): SIGNOR, TRRUST; PMID 21544813
- TNF (tumor necrosis factor): ExTRI, GEREDB; PMID 15627257, 23359428
- CDK2 (cyclin dependent kinase 2): SIGNOR, TRRUST; PMID 21544813

Targets with no sign in the literature, counted as activated by default (46):
- JUN (Jun proto-oncogene, AP-1 transcription factor subunit): GEREDB, SIGNOR, TRRUST; PMID 20508969, 21544813
- AQP5 (aquaporin 5): ExTRI; PMID 17108010
- EGLN2 (egl-9 family hypoxia inducible factor 2): GEREDB, TRRUST; PMID 15178343
- ESR1 (estrogen receptor 1): TRRUST; PMID 17991765
- AHR (aryl hydrocarbon receptor): ExTRI, TRRUST; PMID 14529614, 15492120, 18540824, 23196670
- GAST (gastrin): ExTRI; PMID 22593272
- ESR2 (estrogen receptor 2): ExTRI; PMID 21435239
- IGKV2D-26 (immunoglobulin kappa variable 2D-26): ExTRI; PMID 17466327
- GNRH1 (gonadotropin releasing hormone 1): ExTRI; PMID 24914937
- PGR (progesterone receptor): ExTRI; PMID 19325003
- IL10RA (interleukin 10 receptor subunit alpha): GOA; PMID 29454749
- CDKN1B (cyclin dependent kinase inhibitor 1B): ExTRI, GEREDB; PMID 14523989
- IRS2 (insulin receptor substrate 2): ExTRI; PMID 21933986
- FGFR1 (fibroblast growth factor receptor 1): ExTRI; PMID 17707923
- STS (steroid sulfatase): ExTRI; PMID 24914937
- CTSD (cathepsin D): ExTRI, TRRUST; PMID 10471301, 9611253
- SDC4 (syndecan 4): ExTRI; PMID 24558194
- SRC (SRC proto-oncogene, non-receptor tyrosine kinase): ExTRI; PMID 12024042
- COMMD1 (copper metabolism domain containing 1): ExTRI; PMID 20458141
- RELB (RELB proto-oncogene, NF-kB subunit): TRRUST; PMID 17900530
- TAC3 (tachykinin precursor 3): ExTRI; PMID 24914937
- RORA (RAR related orphan receptor A): ExTRI; PMID 15270719
- L1CAM (L1 cell adhesion molecule): ExTRI; PMID 17707923
- UGT1A6 (UDP glucuronosyltransferase family 1 member A6): DoRothEA-A, HTRI, TRRUST; PMID 20854796, 9466822
- HSD17B8 (hydroxysteroid 17-beta dehydrogenase 8): ExTRI; PMID 24914937
- BHLHE40 (basic helix-loop-helix family member e40): TRRUST; PMID 12354771
- ALDH3A1 (aldehyde dehydrogenase 3 family member A1): GEREDB; PMID 9882450
- KISS1 (KiSS-1 metastasis suppressor): ExTRI; PMID 24914937
- FLT1 (fms related receptor tyrosine kinase 1): ExTRI; PMID 15192019
- MYOCD (myocardin): ExTRI; PMID 17360478
- UNCX (UNC homeobox): ExTRI; PMID 15178343
- GAD1 (glutamate decarboxylase 1): TRRUST; PMID 18335162
- CUL2 (cullin 2): ExTRI; PMID 18372249
- SIM1 (SIM bHLH transcription factor 1): ExTRI, NTNU curated; PMID 14660629
- IGF1 (insulin like growth factor 1): ExTRI; PMID 24914937
- PRDX2 (peroxiredoxin 2): Pavlidis2021; PMID 26837221
- BRCA1 (BRCA1 DNA repair associated): TRRUST; PMID 16567799
- CA9 (carbonic anhydrase 9): ExTRI, GEREDB, SIGNOR, TRRUST; PMID 19154183, 22387692
- CRYAB (crystallin alpha B): ExTRI; PMID 21494593
- SMARCA4 (SWI/SNF related BAF chromatin remodeling complex subunit ATPase 4): ExTRI; PMID 11805098
- MFSD2A (MFSD2 lysolipid transporter A, lysophospholipid): ExTRI, NTNU curated, TRRUST; PMID 21736709
- IL6 (interleukin 6): CytReg; PMID 20511231, 21104991
- CDKN2B (cyclin dependent kinase inhibitor 2B): ExTRI; PMID 24618291
- MMP10 (matrix metallopeptidase 10): ExTRI; PMID 8647831
- ARNT (aryl hydrocarbon receptor nuclear translocator): ExTRI; PMID 11238907, 19833882, 22387692
- CYP1A2 (cytochrome P450 family 1 subfamily A member 2): ExTRI, GEREDB; PMID 15144902, 15664428
